IGHMBP2 (immunoglobulin mu binding protein 2)
Signalling relations curated in SPIKE. Organism: Homo sapiens.

- Upstream: ATM regulates (effect not stated) IGHMBP2 by phosphorylation [Matsuoka 2007, PMID 17525332]
- Interacts with: LSM8 (Y2H) [PMID 17145710]